Enzyme: PR:Q9H7Z6
Species: Homo sapiens
Database: iPTMnet

Substrates (acetylation sites) (1):
- TP53 (tumor protein p53): K120 (PRO); PMID 17189187
